EC 1.1.99.7: lactate--malate transhydrogenase

Reaction catalysed:
- (S)-lactate + oxaloacetate = (S)-malate + pyruvate
Comments:
- Catalyzes hydrogen transfer from C3 or C4 (S)-2-hydroxy acids to 2-oxo acids.
- Contains tightly bound nicotinamide nucleotide in its active center.
- This cofactor cannot be removed without denaturation of the protein.
Class: Oxidoreductases (EC 1.-.-.-) > Acting on the CH-OH group of donors (EC 1.1.-.-) > With other acceptors (EC 1.1.99.-)
Rhea reactions: (S)-lactate + oxaloacetate = (S)-malate + pyruvate (RHEA:10984)
